KRT84 (Homo sapiens): relations recorded in Comparative Toxicogenomics Database

KRT84 is affected by 2,3,7,8-tetrachlorodibenzodioxine [PMID 21296121, 32109520]; aflatoxin B1 [PMID 27153756]; benzo[a]pyrene [PMID 27901495]; bisphenol A [PMID 31629898]; caffeine [PMID 31195006]; phenol red [PMID 31629898].